EC 1.5.1.37: FAD reductase (NADH) (BRENDA)
Reaction: FADH2 + NAD+ = FAD + NADH + H+
Class: Oxidoreductases > Acting on the CH-NH group of donors > With NAD+ or NADP+ as acceptor
Synonyms: FAD:NADH reductase, flavin reductase, flavin:NADH reductase, Fred, HpaC, NADH-dependent FAD reductase, NADH-FAD reductase, NADH:FAD oxidoreductase, NADH:flavin adenine dinucleotide oxidoreductase, PrnF, SgcE6, TftC
KEGG pathways: Biosynthesis of secondary metabolites; Biosynthesis of type II polyketide products; Riboflavin metabolism
MetaCyc pathways: 5,6-dimethylbenzimidazole biosynthesis I (aerobic); bacterial bioluminescence; dibenzothiophene desulfurization

Protein:
- Pseudomonas protegens Pf-5, Pseudomonas aeruginosa, Paraburkholderia phenoliruptrix, Pseudomonas fluorescens, Parageobacillus thermoglucosidasius, Parageobacillus thermoglucosidasius NCIMB 11955, Cupriavidus nantongensis, Cupriavidus nantongensis X1 [Lee 2007, Chakraborty 2010, Gisi 2003, Tiwari 2012, Loftie-Eaton 2013, Fang 2020]
- M4YFG7; Pseudomonas putida, Pseudomonas putida ATCC 17453 [Iwaki 2013]
- sgcE6 (Q8GME2); Streptomyces globisporus [Van Lanen 2009]
- tftC (O87008); Burkholderia cepacia [Webb 2010]

Natural substrates and products:
- FAD + NADH + H+ -> FADH2 + NAD+ (involved in pyrrolnitrin biosynthesis. PrnF is the flavin:NADH reductase component of the two-component arylamine oxygenase system in Pseudomonas fluorescens Pf-5. PrnF reduces FAD to FADH2, which is then directly transferred to PrnD, where it is used by PrnD to catalyze the oxygenation of aminopyrrolnitrin. The PrnD oxygenase component requires a direct interaction with the PrnF reductase component to oxygenate arylamine); Pseudomonas protegens Pf-5 [Lee 2007]
- FAD + NADH + H+ -> FADH2 + NAD+ (the enzyme can adequately supply reduced flavin under saturating substrate conditions to support catalysis of flavin-dependent halogenase SgcC3 and monooxygenase SgcC during biosynthesis of C-1027); Streptomyces globisporus [Van Lanen 2009]
- FADH2 + NAD+ <=> FAD + NADH + H+; Parageobacillus thermoglucosidasius, Parageobacillus thermoglucosidasius NCIMB 11955 [Loftie-Eaton 2013]

Substrates and products:
- Fre can effectively dehalogenate dihalophenols. Degradation of dichlorophenol (DCP) structural analogues by recombinant 2,4,6-trichlorophenol monooxygenase (TcpA) with NAD(P)H:FAD reductase (Fre), substrate specificities with 2,3-dichlorophenol (2,3-DCP), 2,4-dichlorophenol (2,4-DCP), 2,5-dichlorophenol (2,5-DCP), 2,6-dichlorophenol (2,6-DCP), 3,4-dichlorophenol (3,4 DCP), and 3,5-dichlorophenol (3,5-DCP), overview; Cupriavidus nantongensis, Cupriavidus nantongensis X1, Cupriavidus nantongensis X1T [Fang 2020]
- methylene blue and ferricyanide are less than 5% as effective as FAD; Pseudomonas protegens Pf-5 [Lee 2007]
- FAD + NADH + H+ -> FADH2 + NAD+ (FAD is a better substrate than FMN. The enzyme does not use NADPH or riboflavin as substrate); Paraburkholderia phenoliruptrix [Gisi 2003]
- FAD + NADH + H+ -> FADH2 + NAD+ (FMN and FAD are both substrates for the reductase. FMN is the favored substrate with a 2fold-higher rate constant and affinity that is about 5 times higher compared to that of FAD. With regard to electron donors, only NADH is effective whereas NADPH at a similar concentration acts as a very poor cosubstrate); Pseudomonas putida, Pseudomonas putida ATCC 17453 [Iwaki 2013]
- FAD + NADH + H+ -> FADH2 + NAD+ (no activity with NADPH. PrnF reduces FAD to FADH2, which is then directly transferred to aminopyrrolnitrin oxygenase (PrnD), where it is used by PrnD to catalyze the oxygenation of aminopyrrolnitrin. The PrnD oxygenase component requires a direct interaction with the PrnF reductase component to oxygenate arylamine. Other flavin reductases present in the host cell would not supplant the role of PrnF. The turnover rate of PrnD in the presence of PrnF is almost two times higher than that in the presence of the Escherichia coli flavin SsuE reductase (EC 1.5.1.29)); Pseudomonas protegens Pf-5 [Lee 2007]
- FAD + NADH + H+ -> FADH2 + NAD+ (strictly NADH- and FAD-specific enzyme: No activity with NADPH or FMN); Streptomyces globisporus [Van Lanen 2009]
- FAD + NADH + H+ -> FADH2 + NAD+ (the reductase catalyzes the reduction of FAD by NADH and releases the FADH- product into solution, but unlike the reductase from Actinetobacter baumannii, this catalysis is not influenced by p-hydroxyphenylacetate); Pseudomonas aeruginosa [Chakraborty 2010]
- FMN + NADH + H+ -> FMNH2 + NAD+; Pseudomonas fluorescens [Tiwari 2012]
- FMN + NADH + H+ -> FMNH2 + NAD+ (12% of the activity with FAD); Pseudomonas protegens Pf-5 [Lee 2007]
- FMN + NADH + H+ -> FMNH2 + NAD+ (FAD is a better substrate than FMN. The enzyme does not use NADPH or riboflavin as substrate); Paraburkholderia phenoliruptrix [Gisi 2003]
- FMN + NADH + H+ -> FMNH2 + NAD+ (FMN and FAD are both substrates for the reductase. FMN is the favored substrate with a 2fold-higher rate constant and affinity that is about 5 times higher compared to that of FAD. With regard to electron donors, only NADH is effective whereas NADPH at a similar concentration acts as a very poor cosubstrate); Pseudomonas putida, Pseudomonas putida ATCC 17453 [Iwaki 2013]
- FMN + NADH + H+ -> FMNH2 + NAD+ (HpaC can reduce either FAD or FMN); Pseudomonas aeruginosa [Chakraborty 2010]
- lumiflavin + NADH + H+ -> reduced lumiflavin + NAD+ (6% of the activity with FAD); Pseudomonas protegens Pf-5 [Lee 2007]
- riboflavin + NADH + H+ -> reduced riboflavin + NAD+ (9% of the activity with FAD); Pseudomonas protegens Pf-5 [Lee 2007]

Cofactors:
- FAD; Pseudomonas protegens Pf-5 [Lee 2007]
- FAD (enzyme solated with some FAD); Pseudomonas aeruginosa [Chakraborty 2010]
- FMN (12% of the activity with FAD); Pseudomonas protegens Pf-5 [Lee 2007]
- Lumiflavin (6% of the activity with FAD); Pseudomonas protegens Pf-5 [Lee 2007]
- NAD+; Parageobacillus thermoglucosidasius [Loftie-Eaton 2013]
- NADH; Pseudomonas fluorescens, Parageobacillus thermoglucosidasius [Tiwari 2012, Loftie-Eaton 2013]
- NADH (no activity with NADPH); Pseudomonas protegens Pf-5, Pseudomonas aeruginosa [Lee 2007, Chakraborty 2010]
- NADH (the enzyme does not use NADPH as substrate); Paraburkholderia phenoliruptrix [Gisi 2003]
- riboflavin (9% of the activity with FAD); Pseudomonas protegens Pf-5 [Lee 2007]

Inhibitors (-):
- AMP (AMP exhibits competitive inhibition versus NADH and noncompetitive inhibition versus FAD); Pseudomonas fluorescens [Tiwari 2012]
- NAD+ (NAD+ demonstrates competitive inhibition versus NADH and noncompetitive inhibition versus FAD); Pseudomonas fluorescens [Tiwari 2012]
- NAD+ (competitive enzyme inhibitor); Pseudomonas putida [Iwaki 2013]

Ki:
- 40 mM for NAD+ (pH 7.5, 25°C); Pseudomonas putida [Iwaki 2013]

KM:
- 0.0032 mM for FAD (pH 7.0, 30°C); Pseudomonas protegens Pf-5 [Lee 2007]
- 0.0036 mM for FMN (pH 7.5, 25°C); Pseudomonas putida [Iwaki 2013]
- 0.0048 mM for FAD (cosubstrate: NADH, pH 7.0, 24°C); Paraburkholderia phenoliruptrix [Gisi 2003]
- 0.0082 mM for FAD (pH 7.5, 22°C); Streptomyces globisporus [Van Lanen 2009]
- 0.0103 mM for FMN (cosubstrate: NADH, pH 7.0, 24°C); Paraburkholderia phenoliruptrix [Gisi 2003]
- 0.019 mM for FAD (pH 7.5, 25°C); Pseudomonas putida [Iwaki 2013]
- 0.0286 mM for FMN (pH 7.0, 30°C); Pseudomonas protegens Pf-5 [Lee 2007]
- 0.032 mM for NADH (pH 7.5, 25°C); Pseudomonas putida [Iwaki 2013]
- 0.0383 mM for riboflavin (pH 7.0, 30°C); Pseudomonas protegens Pf-5 [Lee 2007]
- 0.0401 mM for NADH (cosubstrate: FAD, pH 7.0, 24°C); Paraburkholderia phenoliruptrix [Gisi 2003]
- 0.0431 mM for NADH (pH 7.0, 30°C); Pseudomonas protegens Pf-5 [Lee 2007]
- 0.053 mM for NADH (pH 7.5, 22°C); Streptomyces globisporus [Van Lanen 2009]
- 0.0584 mM for Lumiflavin (pH 7.0, 30°C); Pseudomonas protegens Pf-5 [Lee 2007]
- 0.164 mM for NADH (cosubstrate: FMN, pH 7.0, 24°C); Paraburkholderia phenoliruptrix [Gisi 2003]

kcat:
- 11.9 s-1 for NADH (cosubstrate: FMN, pH 7.0, 24°C); Paraburkholderia phenoliruptrix [Gisi 2003]
- 128 s-1 for FAD (pH 7.5, 25°C); Pseudomonas putida [Iwaki 2013]
- 16.6 s-1 for FAD (cosubstrate: NADH, pH 7.0, 24°C); Paraburkholderia phenoliruptrix [Gisi 2003]
- 18.5 s-1 for FMN (cosubstrate: NADH, pH 7.0, 24°C); Paraburkholderia phenoliruptrix [Gisi 2003]
- 283 s-1 for FMN (pH 7.5, 25°C); Pseudomonas putida [Iwaki 2013]
- 3.1 s-1 for NADH (pH 7.5, 22°C); Streptomyces globisporus [Van Lanen 2009]
- 30.1 s-1 for NADH (cosubstrate: FAD, pH 7.0, 24°C); Paraburkholderia phenoliruptrix [Gisi 2003]
- 4.5 s-1 for FAD (pH 7.5, 22°C); Streptomyces globisporus [Van Lanen 2009]
- 62.6 s-1 for NADH (pH 7.0, 30°C); Pseudomonas protegens Pf-5 [Lee 2007]
- 65 s-1 for FAD (pH 7.0, 30°C); Pseudomonas protegens Pf-5 [Lee 2007]
- 66.5 s-1 for Lumiflavin (pH 7.0, 30°C); Pseudomonas protegens Pf-5 [Lee 2007]
- 68.2 s-1 for riboflavin (pH 7.0, 30°C); Pseudomonas protegens Pf-5 [Lee 2007]
- 72.4 s-1 for FMN (pH 7.0, 30°C); Pseudomonas protegens Pf-5 [Lee 2007]

kcat/KM:
- 1796 mM-1 s-1 for FMN (cosubstrate: NADH, pH 7.0, 24°C); Paraburkholderia phenoliruptrix [Gisi 2003]
- 3458 mM-1 s-1 for FAD (cosubstrate: NADH, pH 7.0, 24°C); Paraburkholderia phenoliruptrix [Gisi 2003]
- 6700 mM-1 s-1 for FAD (pH 7.5, 25°C); Pseudomonas putida [Iwaki 2013]
- 72.5 mM-1 s-1 for NADH (cosubstrate: FMN, pH 7.0, 24°C); Paraburkholderia phenoliruptrix [Gisi 2003]
- 77.3 mM-1 s-1 for NADH (cosubstrate: FAD, pH 7.0, 24°C); Paraburkholderia phenoliruptrix [Gisi 2003]
- 7900 mM-1 s-1 for FMN (pH 7.5, 25°C); Pseudomonas putida [Iwaki 2013]

Function:
- substitution of an NADH dehydrogenase (down-regulated) by an up-regulated NADH:FAD oxidoreductase and upregulation of an ATP synthase subunit, alongside the observed shifts in the TCA cycle, suggested that an oxygen-scavenging electron transport chain likely remains active during low redox conditions; Parageobacillus thermoglucosidasius [Loftie-Eaton 2013]
- the structure and active site of Fre is constructed and analyzed via homologous modeling and molecular docking; Cupriavidus nantongensis [Fang 2020]
- metabolism (the enzyme is involved in the degradation of (-)-camphor); Pseudomonas putida [Iwaki 2013]
- physiological function (TftD supplies FADH2 to (FADH2)-utilizing monooxygenase TftD, that converts 2,4,5-trichlorophenol to 2,5-dichloro-p-quinol and then to 5-chlorohydroxyquinol. It also converts 2,4,6-trichlorophenol to 2,6-dichloro-p-quinol as the final product); Paraburkholderia phenoliruptrix [Gisi 2003]
- physiological function (free FADH2 is generated by NADH:FAD oxidoreductase (TftC), and FADH2-dependent monooxygenase (TftD) uses FADH2 to separately transform 2,4,5-trichlorophenol and 2,5-dichloro-p-hydroquinone); Burkholderia cepacia [Webb 2010]
- physiological function (the enzyme can adequately supply reduced flavin under saturating substrate conditions to support catalysis of flavin-dependent halogenase SgcC3 and monooxygenase SgcC during biosynthesis of C-1027); Streptomyces globisporus [Van Lanen 2009]

Expression:
- up-regulated (upregulation of the NADH:FAD oxidoreductase due to silencing of an NADH dehydrogenase); Parageobacillus thermoglucosidasius [Loftie-Eaton 2013]

Variants:
- substitution of an NADH dehydrogenase (downregulated) by an upregulated NADH:FAD oxidoreductase and upregulation of an ATP synthase subunit; Parageobacillus thermoglucosidasius [Loftie-Eaton 2013]

Subunits:
- x * 22000, His-tagged TftC, SDS-PAGE; Paraburkholderia phenoliruptrix [Gisi 2003]
- dimer (2 * 19000, calculation from sequence); Pseudomonas protegens Pf-5 [Lee 2007]
- homodimer (2 * 18000, SDS-PAGE); Pseudomonas putida [Iwaki 2013]
- monomer (gel filtration); Pseudomonas aeruginosa [Chakraborty 2010]

Molecular weight:
- the apparent molecular mass of the PrnD-PrnF complex appears to be approximately 120000 Da (gel filtration), confirming a 1:1 stoichiometry for binding of the two proteins, PrnD (86000 Da) and PrnF (39000 Da); Pseudomonas protegens Pf-5 [Lee 2007]
- 19000 Da (2 * 19000, calculation from sequence); Pseudomonas protegens Pf-5 [Lee 2007]
- 19400 Da (deduced from cDNA, without His-tag but with FAD); Pseudomonas aeruginosa [Chakraborty 2010]
- 22000 Da (x * 22000, His-tagged TftC, SDS-PAGE); Paraburkholderia phenoliruptrix [Gisi 2003]
- 37000 Da (gel filtration); Pseudomonas putida [Iwaki 2013]
- 39000 Da (gel filtration); Pseudomonas protegens Pf-5 [Lee 2007]

pH optimum:
- 5-6.5 (in piperazine-HCl and phosphate buffer); Pseudomonas putida [Iwaki 2013]
- 6 (Na-phosphate buffer); Paraburkholderia phenoliruptrix [Gisi 2003]
- 7; Pseudomonas protegens Pf-5, Pseudomonas fluorescens [Lee 2007, Tiwari 2012]
- 7 (assay at); Paraburkholderia phenoliruptrix, Cupriavidus nantongensis [Gisi 2003, Fang 2020]
- 7.5 (Tris/HCl buffer); Pseudomonas putida [Iwaki 2013]
- 7.5 (assay at); Streptomyces globisporus [Van Lanen 2009]
- 8 (assay at); Pseudomonas aeruginosa [Chakraborty 2010]

pH range:
- 5-7.6 (pH 5.0 (sodium succinate buffer): 52% of maximal activity, pH 7.6: 75% of maximal activity); Paraburkholderia phenoliruptrix [Gisi 2003]
- 6-8 (pH 6.0: 73% of maximal activity, pH 8.0: 81% of maximal activity); Pseudomonas protegens Pf-5 [Lee 2007]

Temperature optimum:
- 22 °C (assay at room temperature); Streptomyces globisporus [Van Lanen 2009]
- 24 °C (assay at); Paraburkholderia phenoliruptrix [Gisi 2003]
- 25 °C (assay at); Pseudomonas aeruginosa [Chakraborty 2010]
- 30 °C; Paraburkholderia phenoliruptrix [Gisi 2003]
- 30-35 °C; Pseudomonas putida [Iwaki 2013]
- 37 °C (assay at); Cupriavidus nantongensis [Fang 2020]

Temperature range:
- 23-45 °C (23°C: 85% of maximal activity, 45°C: 70% of maximal activity); Paraburkholderia phenoliruptrix [Gisi 2003]

pI:
- 6.3 (calculated from sequence); Pseudomonas protegens Pf-5 [Lee 2007]
- 6.5 (isoelectric focusing); Pseudomonas protegens Pf-5 [Lee 2007]

Thermal stability:
- 16 °C (pH 7.0, 1 mM dithiothreitol, 50 mM Tris-HCl, 50% loss of activity after 5 days); Pseudomonas protegens Pf-5 [Lee 2007]
- 25 °C (the enzyme irreversibly unfolds with a half-life of about 80 min); Pseudomonas putida [Iwaki 2013]
- 30 °C (pH 7.0, 1 mM dithiothreitol, 50 mM Tris-HCl, 50% loss of activity after 1 day); Pseudomonas protegens Pf-5 [Lee 2007]
- 30-35 °C (the half-life of the enzyme is 5 to 20 min); Pseudomonas putida [Iwaki 2013]
- 4 °C (pH 7.0, 1 mM dithiothreitol, 50 mM Tris-HCl, 50% loss of activity after 12 days); Pseudomonas protegens Pf-5 [Lee 2007]
- 42 °C (pH 7.0, 1 mM dithiothreitol, 50 mM Tris-HCl, 50% loss of activity after 30 min); Pseudomonas protegens Pf-5 [Lee 2007]
- 50 °C (pH 7.0, 1 mM dithiothreitol, 50 mM Tris-HCl, 50% loss of activity after 1 min); Pseudomonas protegens Pf-5 [Lee 2007]

Storage:
- -80°C, His-tagged TftC loses about 50% activity after 2 months; Paraburkholderia phenoliruptrix [Gisi 2003]
- 0°C, His-tagged TftC is unstable in the elution buffer containing 140 mM imidazole on ice, losing about 50% activity in 2 h; Paraburkholderia phenoliruptrix [Gisi 2003]
- 4°C, stable over several days; Pseudomonas putida [Iwaki 2013]

Crystal structure:
- apo-form crystals of TftC, TftC-FAD complex and TftC-FAD-NADH complex are grown at 4°C using the hanging drop vapor diffusion method. Crystal structures of dimeric TftC is determined at 2.5 A resolution; Burkholderia cepacia [Webb 2010]

Cloning:
- expressed in Escherichia coli as a His-tagged fusion protein; Pseudomonas aeruginosa [Chakraborty 2010]
- expressed in Escherichia coli BL21(DE3) cells; Pseudomonas fluorescens [Tiwari 2012]
- expression in Escherichia coli as a C-terminally His-tagged fusion protein; Paraburkholderia phenoliruptrix [Gisi 2003]
- gene fre, recombinant expression of His-tagged enzyme in Escherichia coli strain BL21(DE3); Cupriavidus nantongensis [Fang 2020]
- overexpression in Escherichia coli; Streptomyces globisporus [Van Lanen 2009]
- overexpression in Escherichia coli in a soluble form; Pseudomonas protegens Pf-5 [Lee 2007]
- quantitative real-time PCR enzyme expression analysis; Parageobacillus thermoglucosidasius [Loftie-Eaton 2013]
- to enable functional assessment of the two-component monooxygenase system in Baeyer-Villiger oxidations, recombinant plasmids expressing Fred (FMN reductase (NADH)) in tandem with the respective 2,5-diketocamphane- and 3,6-diketocamphane 1,2-monooxygenase-encoding genes in Escherichia coli are constructed; Pseudomonas putida [Iwaki 2013]

Purification:
- recombinant His-tagged enzyme Fre from Escherichia coli strain BL21(DE3) by nickel affinity chromatography and ultrafiltration; Cupriavidus nantongensis [Fang 2020]
- the reductase is purified as a stable C-terminally His-tagged yellow protein containing weakly bound FAD; Pseudomonas aeruginosa [Chakraborty 2010]

Application:
- environmental protection (strain X1 Fre can effectively dehalogenate dihalophenols, which can be useful for the treatment of dihalophenols in wastewaters and remediation of DCP-contaminated environments); Cupriavidus nantongensis [Fang 2020]

Names used:
- FAD:NADH reductase; Pseudomonas fluorescens [Tiwari 2012]
- flavin reductase; Pseudomonas aeruginosa, Pseudomonas putida [Chakraborty 2010, Iwaki 2013]
- flavin:NADH reductase; Pseudomonas protegens Pf-5, Pseudomonas fluorescens [Lee 2007, Tiwari 2012]
- fre; Cupriavidus nantongensis [Fang 2020]
- Fred; Pseudomonas putida [Iwaki 2013]
- HpaC; Pseudomonas aeruginosa [Chakraborty 2010]
- NAD(P)H:FAD reductase; Cupriavidus nantongensis [Fang 2020]
- NADH-dependent FAD reductase; Paraburkholderia phenoliruptrix [Gisi 2003]
- NADH-FAD reductase; Paraburkholderia phenoliruptrix [Gisi 2003]
- NADH:FAD oxidoreductase; Paraburkholderia phenoliruptrix, Burkholderia cepacia, Parageobacillus thermoglucosidasius [Gisi 2003, Webb 2010, Loftie-Eaton 2013]
- NADH:flavin adenine dinucleotide oxidoreductase; Paraburkholderia phenoliruptrix [Gisi 2003]
- PrnF; Pseudomonas protegens Pf-5, Pseudomonas fluorescens [Lee 2007, Tiwari 2012]
- SgcE6; Streptomyces globisporus [Van Lanen 2009]
- TftC; Paraburkholderia phenoliruptrix, Burkholderia cepacia [Gisi 2003, Webb 2010]

References:
[Lee 2007] Lee, J.K.; Zhao, H. Identification and characterization of the flavin:NADH reductase (PrnF) involved in a novel two-component arylamine oxygenase (2007), J. Bacteriol., 189, 8556-8563.
[Van Lanen 2009] Van Lanen, S.G.; Lin, S.; Horsman, G.P.; Shen, B. Characterization of SgcE6, the flavin reductase component supporting FAD-dependent halogenation and hydroxylation in the biosynthesis of the enediyne antitumor antibiotic C-1027 (2009), FEMS Microbiol. Lett., 300, 237-241.
[Chakraborty 2010] Chakraborty, S.; Ortiz-Maldonado, M.; Entsch, B.; Ballou, D.P. Studies on the mechanism of p-hydroxyphenylacetate 3-hydroxylase from Pseudomonas aeruginosa: a system composed of a small flavin reductase and a large flavin-dependent oxygenase (2010), Biochemistry, 49, 372-385.
[Gisi 2003] Gisi, M.R.; Xun, L. Characterization of chlorophenol 4-monooxygenase (TftD) and NADH:flavin adenine dinucleotide oxidoreductase (TftC) of Burkholderia cepacia AC1100 (2003), J. Bacteriol., 185, 2786-2792.
[Webb 2010] Webb, B.N.; Ballinger, J.W.; Kim, E.; Belchik, S.M.; Lam, K.S.; Youn, B.; Nissen, M.S.; Xun, L.; Kang, C. Characterization of chlorophenol 4-monooxygenase (TftD) and NADH:FAD oxidoreductase (TftC) of Burkholderia cepacia AC1100 (2010), J. Biol. Chem., 285, 2014-202.
[Tiwari 2012] Tiwari, M.K.; Singh, R.K.; Lee, J.K.; Zhao, H. Mechanistic studies on the flavin:NADH reductase (PrnF) from Pseudomonas fluorescens involved in arylamine oxygenation (2012), Bioorg. Med. Chem. Lett., 22, 1344-1347.
[Loftie-Eaton 2013] Loftie-Eaton, W.; Taylor, M.; Horne, K.; Tuffin, M.; Burton, S.; Cowan, D. Balancing redox cofactor generation and ATP synthesis key microaerobic responses in thermophilic fermentations (2013), Biotechnol. Bioeng., 110, 1057-1065 .
[Iwaki 2013] Iwaki, H.; Grosse, S.; Bergeron, H.; Leisch, H.; Morley, K.; Hasegawa, Y.; Lau, P.C. Camphor pathway redux functional recombinant expression of 2,5- and 3,6-diketocamphane monooxygenases of Pseudomonas putida ATCC 17453 with their cognate flavin reductase catalyzing Baeyer-Villiger reactions (2013), Appl. Environ. Microbiol., 79, 3282-3293 .
[Fang 2020] Fang, L.; Qin, H.; Shi, T.; Wu, X.; Li, Q.; Hua, R. Ortho and para oxydehalogenation of dihalophenols catalyzed by the monooxygenase TcpA and NAD(P)H FAD reductase Fre (2020), J. Hazard. Mater., 388, 121787 .